acifran
Homo sapiens, Comparative Toxicogenomics Database, MeSH C036804

Acifran results in increased activity of protein:
- PPARG (PMID 16386710)

Interactions in context:
- acifran binds to and results in increased activity of HCAR2 protein (PMID 16389067)
- [acifran binds to and results in increased activity of HCAR2 protein] which results in increased phosphorylation of MAPK1 protein (PMID 16389067)
- [acifran binds to and results in increased activity of HCAR2 protein] which results in increased phosphorylation of MAPK3 protein (PMID 16389067)
- HCAR2 protein promotes the reaction [acifran results in increased activity of PPARG protein] (PMID 16386710)
- acifran binds to and results in increased activity of HCAR3 protein (PMID 16389067)
- [acifran binds to and results in increased activity of HCAR3 protein] which results in increased phosphorylation of MAPK1 protein (PMID 16389067)
- [acifran binds to and results in increased activity of HCAR3 protein] which results in increased phosphorylation of MAPK3 protein (PMID 16389067)
- HCAR3 protein promotes the reaction [acifran results in increased activity of PPARG protein] (PMID 16386710)
- Pertussis Toxin inhibits the reaction [acifran results in increased phosphorylation of MAPK1 protein] (PMID 16389067)
- Pertussis Toxin inhibits the reaction [acifran results in increased phosphorylation of MAPK3 protein] (PMID 16389067)

Effects on cell and tissue processes:
- [acifran binds to and results in increased activity of HCAR2 protein] which results in increased calcium-mediated signaling, in CHO Cells (PMID 15929991)
- [acifran binds to and results in increased activity of HCAR3 protein] which results in increased calcium-mediated signaling, in CHO Cells (PMID 15929991)
